Protoporphyrin-IX biosynthesis in Methanocella arvoryzae (strain DSM 22066 / NBRC 105507 / MRE50)

Class: Porphyrin-containing compound metabolism

Sub-pathway: 5-aminolevulinate from L-glutamyl-tRNA(Glu)
Step 1 of 2: Glutamyl-tRNA reductase, gene hemA (UNCMA_19350), UniProt Q0W5T5, EC 1.2.1.70
  (S)-4-amino-5-oxopentanoate + tRNA(Glu) + NADP(+) = L-glutamyl-tRNA(Glu) + NADPH + H(+) [RHEA:12344]
  Evidence for the pathway: by sequence model
Step 2 of 2: Glutamate-1-semialdehyde 2,1-aminomutase, gene hemL (UNCMA_19330), UniProt Q0W5T3, EC 5.4.3.8
  (S)-4-amino-5-oxopentanoate = 5-aminolevulinate [RHEA:14265]
  Cofactors: pyridoxal 5'-phosphate
  Location: Cytoplasm
  Evidence for the pathway: by sequence model

Sub-pathway: coproporphyrinogen-III from 5-aminolevulinate
Step 2 of 4: Probable porphobilinogen deaminase, gene hemC (UNCMA_19320), UniProt Q0W5T2, EC 2.5.1.61
  4 porphobilinogen + H2O = hydroxymethylbilane + 4 NH4(+) [RHEA:13185]
  Cofactors: dipyrromethane
  Function: Tetrapolymerization of the monopyrrole PBG into the hydroxymethylbilane pre-uroporphyrinogen in several discrete steps.
  Evidence for the pathway: by sequence model
